Cbfa2t3 (MGI:MGI:1338013)
GO-CAM causal activity model. Organism: Mus musculus.

Annotated activities:
- Cbfa2t3 has chromatin binding [direct assay: PMID 19799863]
- Cbfa2t3 acts causally upstream of or within granulocyte differentiation [sequence orthology: GO_REF:0000008]
- Cbfa2t3 acts causally upstream of or within negative regulation of transcription by RNA polymerase II [genetic interaction: PMID 19799863]
- Cbfa2t3 has protein binding; input Tal1 [physical interaction: PMID 19799863]
- Cbfa2t3 has protein binding; input Cbfa2t2 [physical interaction: PMID 19799863]
- Cbfa2t3 has protein binding; input Tcf3 [physical interaction: PMID 19799863]
Other statements:
- Cbfa2t3 (located in intracellular anatomical structure) [direct assay: PMID 15231665]